# Desal_2066 regulon

Organism: Desulfovibrio salexigens DSM 2638
Source: RegPrecise 3
Regulator type: Transcription factor
Size: 2 genes in 2 operons
Method: comparative genomics reconstruction; positions are relative to the first gene's start codon

Regulated operons:
Operon Desal_2066
  Site: CATTGATCTCGATCAACA at -40 (score 6.2)
  Desal_2066: transcriptional regulator, Crp/Fnr family
Operon Desal_2272
  Site: CGTTGATCTGGATCAATG at -97 (score 6.4)
  Desal_2272: FAD-dependent pyridine nucleotide-disulphide oxidoreductase

Regulator family: CRP
Regulator locus tag: Desal_2066
Regulog: Desal_2066 - Desulfovibrionales
